Pathway figure: Activation of EP2 Prostanoid Receptors in Human Glial Cell Lines Stimulates the Secretion of BDNF
Paper: Activation of EP2 Prostanoid Receptors in Human Glial Cell Lines Stimulates the Secretion of BDNF. Anthony J. Hutchinson, et al. Neurochem Int. ;54(7):439-446. PMC2717006, F5
Possible Homo sapiens genes, matched automatically to the figure's text: ATF2, BDNF, CREB3, PRKAR1B, PRKAR1A, ADCY3, ADCY10, PRKAR2A, CREB1, ADCY7, ADCY5, ADCY4, ADCY8, CREB3L3, CREM, ADCY9, CREB3L4, PRKACG, ADCY1, ADCY2, PRKACB, ADCY6, CREB3L2, ATF1, PRKAR2B, PRKACA, GNAS, GNAL, CREB3L1, CREB5

Caption: PGE2 stimulates the secretion of BDNF from both microglial and astrocyte human cell lines through the activation of the EP2 receptor and the cyclic AMP pathway. Both cell types express the mRNA for the EP2 receptor and have a functional cAMP response to PGE2 treatment. Luciferase reporter gene studies indicate that CRE-mediated transcriptional activity is induced by PGE2 in both cell types in response to PGE2. Accordingly, CREB is rapidly phosphorylated following PGE2 stimulation in a PKA-dependent manner. Signal transduction studies confirm the involvement of the EP2 receptor, cAMP signaling, and PKA activity in PGE2 stimulated BDNF secretion.
